Reaction: H2O + 2-Aminobenzoyl-KLRSQKQ-N-(2,4-dinitrophenyl)ethylenediamine <-> 2-Aminobenzoyl-KLR + SQKQ-N-(2,4-dinitrophenyl)ethylenediamine (SABIO-RK)

Homo sapiens: Serine endopeptidases (EC 3.4.21), KLK6 (Q92876). Source: Substrate specificity of human kallikrein 6: salt and glycosaminoglycan activation effects (PMID 16321973).
  - H2O + 2-Aminobenzoyl-KLRSQKQ-N-(2,4-dinitrophenyl)ethylenediamine => 2-Aminobenzoyl-KLR + SQKQ-N-(2,4-dinitrophenyl)ethylenediamine; recombinant; pH 7.5, 37 °C; concentration(2-Aminobenzoyl-KLRSQKQ-N-(2,4-dinitrophenyl)ethylenediamine) 1e-07 to 1e-05 M, kcat/Km(2-Aminobenzoyl-KLRSQKQ-N-(2,4-dinitrophenyl)ethylenediamine) 1.98e+05 M^-1 s^-1, Km(2-Aminobenzoyl-KLRSQKQ-N-(2,4-dinitrophenyl)ethylenediamine) 1.01e-05 M, concentration(unknown compound) 7.5e-09 to 1.5e-08 M, kcat 2 s^-1
  - H2O + 2-Aminobenzoyl-KLRSQKQ-N-(2,4-dinitrophenyl)ethylenediamine => 2-Aminobenzoyl-KLR + SQKQ-N-(2,4-dinitrophenyl)ethylenediamine; recombinant; pH 9, 37 °C; concentration(unknown compound) 7.5e-09 to 1.5e-08 M, concentration(2-Aminobenzoyl-KLRSQKQ-N-(2,4-dinitrophenyl)ethylenediamine) 1e-07 to 1e-05 M, kcat 0.2 s^-1, kcat/Km(2-Aminobenzoyl-KLRSQKQ-N-(2,4-dinitrophenyl)ethylenediamine) 1.33e+05 M^-1 s^-1, Km(2-Aminobenzoyl-KLRSQKQ-N-(2,4-dinitrophenyl)ethylenediamine) 1.5e-06 M